MNXR201430: reaction in the MetaNetX namespace

Reaction: 3-chloro-L-tyrosine + NADPH = NADP(+) + chloride + L-tyrosine
Mass and charge balanced.

The same reaction in each source database:
- Rhea 70343: L-tyrosine + chloride + NADP(+) = 3-chloro-L-tyrosine + NADPH
